# IdnR regulon

Organism: Salmonella typhimurium LT2
Source: RegPrecise 3
Regulator type: Transcription factor
Regulation mode: activator (repressor)
Size: 5 genes in 2 operons
Method: comparative genomics reconstruction; positions are relative to the first gene's start codon

Regulated operons:
- idnD-idnO-idnT-idnR. Site: TCACGTTATGCGTAACATTG at -117 (score 5.9). Genes: idnD (STM4484): L-idonate 5-dehydrogenase (EC 1.1.1.264); idnO (STM4483): 5-keto-D-gluconate 5-reductase (EC 1.1.1.69); idnT (STM4482): L-idonate, D-gluconate, 5-keto-D-gluconate transporter; idnR (STM4481): Positive regulator of L-idonate catabolism.
- idnK. Site: CAATGTTACGCATAACGTGA at -119 (score 5.9). Genes: idnK (STM4485): Gluconokinase (EC 2.7.1.12).

Biological process: Idonate utilization
Effector: L-idonate; 5-dehydro-D-gluconate
Regulator family: LacI
Regulator locus tag: STM4481
Regulog: IdnR - Enterobacteriales
